Protein: KDELR1 (KDEL endoplasmic reticulum protein retention receptor 1)
Species: Homo sapiens
Database: PhosphoSitePlus regulatory sites
Protein type: Endoplasmic reticulum; Membrane protein, integral; Membrane protein, multi-pass
UniProt: P24390

Modified sites with a known effect (1):
- S209 phosphorylation: VLKGKKLsLPA____ | function: intracellular localization | PMID 14517323
